EC 2.7.7.89: [glutamine synthetase]-adenylyl-L-tyrosine phosphorylase (BRENDA)
Reaction: [glutamine synthetase]-O4-(5'-adenylyl)-L-tyrosine + phosphate = [glutamine synthetase]-L-tyrosine + ADP
Class: Transferases > Transferring phosphorus-containing groups > Nucleotidyltransferases
Synonyms: adenylyl-[glutamine-synthetase] hydrolase, adenylyl(glutamine synthetase) hydrolase, hydrolase adenylyl(glutamine synthetase), GlnE, [glutamate-ammonia ligase]-adenylyl-L-tyrosine phosphorylase

Protein in Escherichia coli: studied in [Heilmeyer 1969, Shapiro 1969, Jiang 2007a, Jiang 2007b, Jiang 1998, Rhee 1985, Son 1987]; glnE (P30870) [Xu 2004a, Jaggi 1997, Van Heeswijk 1996, Xu 2004b]
Natural substrates and products in Escherichia coli: adenylyl-[L-glutamate:ammonia ligase (ADP-forming)] + H2O -> ? (activation of adenylated glutamine synthetase, EC 6.3.1.2, which is less active in catalyzing glutamine biosynthesis) [Heilmeyer 1969, Shapiro 1969]
Substrates and products in Escherichia coli: adenylyl-[L-glutamate:ammonia ligase (ADP-forming)] + H2O => adenylate + [L-glutamate:ammonia ligase (ADP-forming)] [Heilmeyer 1969]; adenylyl-[L-glutamate:ammonia ligase (ADP-forming)] + H2O => adenylate + [L-glutamate:ammonia ligase (ADP-forming)] (product: the primary product may be ADP which is then degraded to AMP) [Shapiro 1969]; [L-glutamate:ammonia ligase (ADP-forming)]-O4-(5'-adenylyl)-L-tyrosine + phosphate -> [L-glutamate:ammonia ligase (ADP-forming)]-L-tyrosine + ADP [Jiang 2007b]; the bifunctional adenylyltransferase ATase, product of glnE, catalyzes the adenylylation of glutamine synthetase and the deadenylylation of glutamine synthetase-AMP. The adenylylation reaction is activated by PII signal transduction protein, while the deadenylylation reaction requires PII-UMP. Both of these reactions are stimulated by 2-oxoglutarate and ATP [Jiang 1998]; [L-glutamate:ammonia ligase (ADP-forming)]-O4-(5'-adenylyl)-L-tyrosine + H2O -> adenylate + [L-glutamate:ammonia ligase (ADP-forming)]-L-tyrosine [Jiang 1998]
Cofactors in Escherichia coli: ADP (activation by nucleotides, most efficient in presence of two different nucleotides) [Shapiro 1969]; AMP (activation by nucleotides, most efficient in presence of two different nucleotides) [Shapiro 1969]; ATP (activation by nucleotides, most efficient in presence of two different nucleotides) [Shapiro 1969]; CTP (activation by nucleotides, most efficient in presence of two different nucleotides) [Shapiro 1969]; UTP (activation by nucleotides, most efficient in presence of two different nucleotides) [Shapiro 1969]
Metals and ions in Escherichia coli: arsenate (activation) [Shapiro 1969]; Mg2+ (activation) [Shapiro 1969]; Mn2+ (activation) [Shapiro 1969]; not activated by Ca2+, Cd2+, Zn2+, Ba2+ [Shapiro 1969]; phosphate (activation) [Shapiro 1969]
Activators (+) in Escherichia coli: 2-oxoglutarate (activation) [Shapiro 1969]; adenosine (activation by nucleotides, most efficient in presence of two different nucleotides) [Shapiro 1969]; GTP (activation by nucleotides, most efficient in presence of two different nucleotides) [Shapiro 1969]; ITP (activation by nucleotides, most efficient in presence of two different nucleotides) [Shapiro 1969]; 2-oxoglutarate (controls the extent of activation or inhibition of the enzyme by PII or PII-UMP. 2-oxoglutarate acts exclusively through its binding to PII and PII-UMP, and does not alter the binding of PII or PII-UMP to the enzyme) [Jiang 2007b]; uridylated signal transduction protein PII (the adenylyl-removing reaction is activated by PII-UMP and is inhibited by glutamine and by PII. The adenylyltransferase reaction is activated by glutamine and by the unmodified form of the PII signal transduction protein and is inhibited by the uridylylated form of PII, PII-UMP. PII, PII-UMP, and glutamine shift the enzyme among at least six different enzyme forms, two of which are inactive, one of which exhibits adenylyl-removing activity, and three of which exhibit adenylyltranferase activity. The enzyme appears to contain two distinct sites for PII and PII-UMP. The PII, PII-UMP, and glutamine sites are in communication. The binding of PII is favored by glutamine and its level reduced by PII-UMP, whereas glutamine and PII-UMP compete for the enzyme) [Jiang 2007b]; 2-oxoglutarate (activates the deadenylylation reaction catalysed by the N-domain) [Jaggi 1997]; glutamine activates the adenylylation reaction of the AT-C domain, reaction of EC 2.7.7.42 [Jaggi 1997]; uridylated signal transduction proteon PII (the deadenylylation activity of AT-N depends on PII-UMP) [Jaggi 1997]
Inhibitors (-) in Escherichia coli: AMP [Heilmeyer 1969]; diphosphate [Shapiro 1969]; glutamate [Shapiro 1969]; glutamine [Shapiro 1969]; SO42- [Shapiro 1969]; 2-oxoglutarate (controls the extent of activation or inhibition of the enzyme by PII or PII-UMP. 2-Oxoglutarate acts exclusively through its binding to PII and PII-UMP, and does not alter the binding of PII or PII-UMP to the enzyme) [Jiang 2007b]; glutamine (the adenylyl-removing reaction is activated by PII-UMP and is inhibited by glutamine and by PII. PII, PII-UMP, and glutamine shift the enzyme among at least six different enzyme forms, two of which are inactive, one of which exhibits adenylyl-removing activity, and three of which exhibit adenylyltranferase activity. The PII, PII-UMP, and glutamine binding sites are in communication. Glutamine and PII-UMP compete for the enzyme) [Jiang 2007b]; signal transduction protein PII (the adenylyl-removing reaction is activated by PII-UMP and is inhibited by glutamine and by PII. The adenylyltransferase reaction is activated by glutamine and by the unmodified form of the PII signal transduction protein and is inhibited by the uridylylated form of PII, PII-UMP. PII, PII-UMP, and glutamine shift the enzyme among at least six different enzyme forms, two of which are inactive, one of which exhibits adenylyl-removing activity, and three of which exhibit adenylyltranferase activity. The enzyme appears to contain two distinct sites for PII and PII-UMP. The PII, PII-UMP, and glutamine sites are in communication. The binding of PII is favored by glutamine and its level reduced by PII-UMP, whereas glutamine and PII-UMP compete for the enzyme) [Jiang 2007b]; signal transduction protein PII (the deadenylylation activity of AT-N is inhibited by PII) [Jaggi 1997]; signal transduction protein PII (a tetrameric PIID molecule interacts with only one enzyme molecule at a time) [Son 1987]
KM in Escherichia coli: 0.004 mM for Adenylyl-[L-glutamate:ammonia ligase (ADP-forming)] (calculated as adenylyl groups removed from substrate) [Shapiro 1969]; 0.009 mM for [L-glutamate:ammonia ligase (ADP-forming)]-O4-(5'-adenylyl)-L-tyrosine (pH 7.5, 30°C) [Jiang 2007b]; 0.33 mM for phosphate (pH 7.5, 30°C) [Jiang 2007b]
Specific activity in Escherichia coli: 0.015 µmol/min/mg [Shapiro 1969]
Function in Escherichia coli: physiological function glutamine synthetase adenylyltransferase regulates the activity of glutamine synthetase by adenylylation, reaction of EC 2.8.8.42, and deadenylylation in response to signals of nitrogen and carbon status [Jiang 2007a]
Expression in Escherichia coli: gene expression is slightly repressed under nitrogen-excess conditions, and the repression is more pronounced under excess nitrogen plus carbon-limiting conditions. Variations in the concentration of uridylyltransferase and adenylyltransferase also affect the rate of glutamine synthetase synthesis (down-regulated) [Rhee 1985]; gene GlnE is cotranscribed with another gene, orfXE. All three Gln regulatory genes, uridylyl-transferase (GlnD), the PII protein (GlnB), and adenyly I-transferase (gInE) are constitutively expressed at a low level, i.e. their expression is independent of the nitrogen status and the RNA polymerase sigma factor additional information [Van Heeswijk 1996]
Variants in Escherichia coli: D173N/D175N complete loss of adenylyl-removing activity, while adenylyltransferase activity is retained [Jiang 2007a]; D463N/P467A/L469G mutant enzyme has approximately one-half to one-third of the adenylyl-removing activity observed with the wild-type enzyme, and this adenylyl-removing activity is inhibited by PII and by glutamine like the wild-type enzyme. The mutant enzyme also has approximately one-half to one-third of the adenylyltransferase activity when compared to the wild-type enzyme, and this activity is regulated normally by glutamine, PII, and PII-UMP [Jiang 2007a]; D701N/D703N complete loss of adenylyltransferase activity, while adenylyl-removing activity is retained [Jiang 2007a]; truncated versions of ATase missing the C-terminal domain lacked both adenylyltransferase and the adenylyl-removing activity, suggesting a role for the C-terminal nucleotidyltransferase domain in both activities. The purified C-terminal nucleotidyltransferase domain and larger polypeptides containing this domain have significant basal AT activity, which is stimulated by glutamine. A truncated enzyme lacking amino acids 456-577 from the central region shows complete loss of adenylyl-removing activity, while adenylyltransferase activity is retained. Mutation converts signal transduction protein PII from an activator to an inhibitor [Jiang 2007a]; R499A/R501A/D505N/P509A/L511G mutant enzyme completely lacks adenylyl-removing activity but retains adenylyltransferase activity. Mutant exhibits significant basal adenylyltransferase activity in the absence of any activators [Jiang 2007a]; construcution of truncation mutants corresponding to amino acids 1-423 (AT-N) and 425-945 (AT-C). AT-N carries a deadenylylation activity and AT-C carries an adenylylation activity [Jaggi 1997]; expression of soluble N-terminal domain, residues 1-440, of the Escherichia coli adenylyl transferase responsible for deadenylylation activity. The domain is truncated at the end of a predicted helix and prior to a Q-linker, it is very soluble and stable. The construct has deadenylylation activity that is independent of the low nitrogen status indicator PII-UMP [Xu 2004b]
Subunits in Escherichia coli: More the N-terminal nucleotidyltransferase domain of the bifunctional enzyme contains the adenylyl-removing (AR) active site, and the C-terminal nucleotidyltransferase domain contains the adenylyltransferase (AT) active site. The enzyme contains a glutamine binding site, and glutamine increased the affinity for PII. The enzyme appears to contain multiple sites for the binding of PII and PII-UMP [Jiang 2007a]
pH optimum in Escherichia coli: 7.3 [Shapiro 1969]
pH range in Escherichia coli: 6.5-8 (80% of maximal activity at pH 6.5, 50% of maximal activity at pH 8.0) [Shapiro 1969]
Storage in Escherichia coli: 4°C, 2 weeks [Shapiro 1969]
Crystal structure in Escherichia coli: crystal structure of the N-terminal domain of Escherichia coli adenylyltransferase, to 2.0 A resolution. The domain has a cluster of metal binding residues that are conserved in polbeta-like nucleotidyl transferases. The location of residues conserved in all adenylyltransferase sequences clusters around the active site [Xu 2004a]; crystallization of a soluble N-terminal domain, residues 1-440, to 2.6 A resolution [Xu 2004b]
Application in Escherichia coli: analysis (development of a continuous fluorometric assay of the deadenylylation reaction and for measurement of uridylated signal transduction protein PII) [Son 1987]

Protein in Mycobacterium tuberculosis: studied in [Carroll 2008]
Function in Mycobacterium tuberculosis: physiological function (deletion of the deadenylylation domain has no apparent effect on growth or glutamine synthetase activity. In the presence of L-methionine sulfoximine, an inhibitor, and glutamine supplementation, a null mutant is able to grow similarly to the wild type. The GlnE mutant is able to survive and grow for extended periods in liquid medium, but not on solid medium, in the absence of glutamine synthetase inhibition) [Carroll 2008]
Names used in Mycobacterium tuberculosis: GlnE [Carroll 2008]

Protein in Streptomyces coelicolor: glnE (Q8CK02) [Fink 1999]
Function in Streptomyces coelicolor: physiological function (The glutamine synthetase I activity of the glnE mutant is not down-regulated after an ammonium shock. However, the glutamine synthetase I activity of wild-type cells decreases to 60% of the original activity. GlnE mutants are glutamine prototrophic) [Fink 1999]
Names used in Streptomyces coelicolor: GlnE [Fink 1999]

Protein in Neisseria gonorrhoeae: studied in [Johnson 2015]
Function in Neisseria gonorrhoeae: metabolism (repressor MtrR the Neisseria gonorrhoeae mtrCDE efflux pump operon directly activates expression of GlnE, the dual functional adenyltransferase/deadenylase enzyme that modifies glutamine synthetase GlnA resulting in regulation of its role in glutamine biosynthesis) [Johnson 2015]
Expression in Neisseria gonorrhoeae: repressor MtrR the Neisseria gonorrhoeae mtrCDE efflux pump operon directly activates expression of GlnE, the dual functional adenyltransferase/deadenylase enzyme that modifies glutamine synthetase GlnA resulting in regulation of its role in glutamine biosynthesis [Johnson 2015]

Protein in Mycobacterium tuberculosis H37Rv: studied in [Carroll 2008]

Protein in Streptomyces coelicolor A3(2): glnE (Q8CK02) [Fink 1999]

Protein in Neisseria gonorrhoeae FA19: studied in [Johnson 2015]

References:
[Heilmeyer 1969] Heilmeyer, L.; Battig, F.; Holzer, H. Characterization of a glutamine synthetase b activating (deadenylylating) enzyme system in Escherichia coli (1969), Eur. J. Biochem., 9, 259-262.
[Shapiro 1969] Shapiro, B.M. The glutamine synthetase deadenylylating enzyme system from Escherichia coli. Resolution into two components, specific nucleotide stimulation, and cofactor requirements (1969), Biochemistry, 8, 659-670.
[Xu 2004a] Xu, Y.; Zhang, R.; Joachimiak, A.; Carr, P.D.; Huber, T.; Vasudevan, S.G.; Ollis, D.L. Structure of the N-terminal domain of Escherichia coli glutamine synthetase adenylyltransferase (2004), Structure, 12, 861-869.
[Jiang 2007a] Jiang, P.; Pioszak, A.A.; Ninfa, A.J. Structure-function analysis of glutamine synthetase adenylyltransferase (ATase, EC 2.7.7.49) of Escherichia coli (2007), Biochemistry, 46, 4117-4132.
[Jiang 2007b] Jiang, P.; Mayo, A.E.; Ninfa, A.J. Escherichia coli glutamine synthetase adenylyltransferase (ATase, EC 2.7.7.49): kinetic characterization of regulation by PII, PII-UMP, glutamine, and alpha-ketoglutarate (2007), Biochemistry, 46, 4133-4146.
[Jiang 1998] Jiang, P.; Peliska, J.; Ninfa, A. The regulation of Escherichia coli glutamine synthetase revisited: Role of 2-ketoglutarate in the regulation of glutamine synthetase adenylylation state (1998), Biochemistry, 37, 12802-12810.
[Rhee 1985] Rhee, S.; Park, S.; Koo, J. The role of adenylyltransferase and uridylyltransferase in the regulation of glutamine synthetase in Escherichia coli (1985), Curr. Top. Cell. Regul., 27, 221-232.
[Jaggi 1997] Jaggi, R.; Van Heeswijk, W.; Westerhoff, H.; Ollis, D.; Vasudevan, S. The two opposing activities of adenylyl transferase reside in distinct homologous domains, with intramolecular signal transduction (1997), EMBO J., 16, 5562-5571.
[Carroll 2008] Carroll, P.; Pashley, C.; Parish, T. Functional analysis of GlnE, an essential adenylyl transferase in Mycobacterium tuberculosis (2008), J. Bacteriol., 190, 4894-4902.
[Son 1987] Son, H.; Rhee, S. Cascade control of Escherichia coli glutamine synthetase. Purification and properties of PII protein and nucleotide sequence of its structural gene (1987), J. Biol. Chem., 262, 8690-8695.
[Fink 1999] Fink, D.; Falke, D.; Wohlleben, W.; Engels, A. Nitrogen metabolism in Streptomyces coelicolor A3(2): Modification of glutamine synthetase I by an adenylyltransferase (1999), Microbiology, 145, 2313-2322.
[Van Heeswijk 1996] Van Heeswijk, W.; Hoving, S.; Molenaar, D.; Stegeman, B.; Kahn, D.; Westerhoff, H. An alternative P(II) protein in the regulation of glutamine synthetase in Escherichia coli (1996), Mol. Microbiol., 21, 133-146.
[Xu 2004b] Xu, Y.; Wen, D.; Clancy, P.; Carr, P.; Ollis, D.; Vasudevan, S. Expression, purification, crystallization, and preliminary X-ray analysis of the N-terminal domain of Escherichia coli adenylyl transferase (2004), Protein Expr. Purif., 34, 142-146.
[Johnson 2015] Johnson, P.J.; Shafer, W.M. The transcriptional repressor, MtrR, of the mtrCDE efflux pump operon of Neisseria gonorrhoeae can also serve as an activator of "off target" gene (glnE) expression (2015), Antibiotics, 4, 188-197.